Candidate Homo sapiens genes, from OCR of the figure and alias matching: S100A9, TLR4, TLR8, TLR7, TLR3, MAVS, TRAF3, TRAF6, TBK1, IRF3, IRF5, IRF7
Candidate Mus musculus genes, from OCR of the figure and alias matching: S100a9, Tlr4, Tlr8, Tlr7, Tlr3, Mavs, Traf3, Traf6, Tbk1, Irf3, Irf5, Irf7

Caption: MicroRNAs (miRNAs) regulate innate host immune response against influenza infection by targeting intracellular signaling pathways. Upon infection, influenza can activate different intracellular signaling pathways such as NF-κB, RIG-like receptor (RIG-I), TNF receptor-associated factors (TRAFs), and interferon regulatory factors (IRFs) through different pattern recognition receptors including TLR3, TLR4, TLR7/8. TLR3 and TR7/8 that recognize double stranded RNA and single-stranded RNA in the endosome, respectively. The ligand for TLR4 in influenza virus is unknown; however, it is thought to be activated by the damage-associated molecular patterns molecules released in influenza virus-infected cells and trigger TLR4-MyD88-signaling pathways. Induction of these TLRs can lead to activation of NF-κB, IRF 3, 5, and 7 and induce expression of type-I and -II IFN, IFN-stimulated genes, and inflammatory genes. Some miRNAs regulate these pathways through targeting critical components such as TRAF6, IRF3, IRF5, IFR7, interleukin-1 receptor-associated kinase 1, and IκBβ. Within the infected cells, RIG-I detects the 5-triphosphorylated RNA of replicating viral genomes in cytosol and associates with mitochondrial antiviral signaling protein (MAVS) to induce pro-inflammatory cytokines and type-I IFN. miRNAs can modulate this pathway by directly targeting RIG-I, MAVS, or NF-κB-inducing kinase.
Paper: Potential Role of MicroRNAs in the Regulation of Antiviral Responses to Influenza Infection. Thi Hiep Nguyen, et al. Front Immunol. 2018;9:1541. PMC6039551, F3
Pathway figure: MicroRNAs (miRNAs) regulate innate host immune response against influenza infection by targeting intracellular signaling pathways
